Pathway figure: Schematic presentation of the two hypotheses offered to explain how energy metabolism supports brain activation
Paper: The Feud over Lactate and Its Role in Brain Energy Metabolism: An Unnecessary Burden on Research and the Scientists Who Practice It. Avital Schurr, et al. Int J Mol Sci. 2025 May;26(9). PMC12072709, F1

Caption: A schematic presentation of the two hypotheses offered to explain how energy metabolism supports brain activation. (A) The astrocyte–neuron lactate shuttle (ANLS) hypothesis [19], suggesting that the energy substrate, lactate, which supports neural activity, originates from astrocytic glycolysis that is induced by glutamate uptake and activation of the Na+/K+ ATPase pump. The astrocytic lactate produced is shuttled via monocarboxylate transporters to the active neuron where it is used oxidatively (mitochondrially) in support of the neural activity. Hu and Wilson [41] showed that lactate is the main substrate used during neural stimulation and that the oxygen necessary for its utilization is present in the tissue parenchyma outside of the blood vasculature and is plentiful. (B) The efficiency tradeoff hypothesis [68] suggests that aerobic glycolysis (nonoxidative glucose consumption and lactate production) is the process that supplies the active neural tissue with the necessary energy. Although glycolysis is an inefficient metabolic pathway, the hypothesis claims that the speed by which glycolysis produces ATP, as compared to the slower oxidative phosphorylation, trades speed for efficiency, which is necessary for the support of brain activation. This hypothesis was constructed to explain the lack of oxygen consumption detected when the BOLD fMRI technique was used during brain activation. The technique measures the level of deoxyhemoglobin in red blood cells carried by blood capillaries, and is not the direct measurement of tissue oxygen that an oxygen electrode affords. The efficient tradeoff hypothesis still contends that under aerobic conditions at rest, pyruvate is the glycolysis end-product
